# FBN2 mutation
KEGG variant 2201v1, Homo sapiens
Type: Loss of function
Gene: FBN2  fibrillin 2

Variations
* mutations; OmimVar: 612570

Networks
* Cytoskeleton in muscle cells (nt06539)

Diseases
* Distal arthrogryposis (H00811)

References
* Putnam EA et al. Fibrillin-2 (FBN2) mutations result in the Marfan-like disorder, congenital contractural arachnodactyly. Nat Genet 11:456-8 (1995) PMID:7493032
